Organism: Pseudomonas aeruginosa PAO1
Location: Unknown
General function: cofactor biosynthetic process, pyrroloquinoline quinone biosynthetic process

Protein: pyrroloquinoline quinone biosynthesis protein A coenzyme PQQ synthesis protein A (pqqA, PA1985)